Reaction: 3alpha,7alpha,12alpha,26-Tetrahydroxy-5beta-cholestane <-> 5beta-Cyprinolsulfate (SABIO-RK)